yojA to yojB operon
Bacillus subtilis 168, SubtiWiki

Genes in order:
1. yojA (BSU_19520): unknown
2. yojB (BSU_19510): unknown
